Organism: Homo sapiens
Category: Physiological

## Summary
The pancreas is a glandular organ in the digestive system and endocrine system of vertebrates. It is both an endocrine gland producing several important hormones, including insulin, glucagon, somatostatin, and pancreatic polypeptide, and a digestive organ, secreting pancreatic juice containing digestive enzymes that assist the absorption of nutrients and the digestion in the small intestine. These enzymes help to further break down the carbohydrates, proteins, and lipids in the chyme.

## Proteins
Solute carrier family 2, facilitated glucose transporter member 2 (SLC2A2, P11168); Voltage-dependent calcium channel subunit alpha-2/delta-2 (CACNA2D2, Q9NY47); Voltage-dependent P/Q-type calcium channel subunit alpha-1A (CACNA1A, O00555); Voltage-dependent L-type calcium channel subunit beta-1 (CACNB1, Q02641); ATP-binding cassette sub-family C member 8 (ABCC8, Q09428); Insulin (INS, P01308)

## Compounds and other labels in the diagram
Adenosine triphosphate; Calcium; D-Glucose; Insulin; Potassium

## References
PMID 26964835, PMID 22969729

Pathway: Pancreas Function (SMP0000643, PW000619)